Organism: Nitrosomonas europaea (strain ATCC 19718 / CIP 103999 / KCTC 2705 / NBRC 14298)

Member: tRNA-cytidine(32) 2-sulfurtransferase, gene ttcA (NE1490), UniProt Q82UJ4, EC 2.8.1.-
  cytidine(32) in tRNA + S-sulfanyl-L-cysteinyl-[cysteine desulfurase] + AH2 + ATP => 2-thiocytidine(32) in tRNA + L-cysteinyl-[cysteine desulfurase] + A + AMP + diphosphate + H(+) [RHEA:57048]
  Cofactors: Mg(2+), [4Fe-4S] cluster
  Location: Cytoplasm
  Evidence for the pathway: by sequence model

Pathway: tRNA modification in Nitrosomonas europaea (strain ATCC 19718 / CIP 103999 / KCTC 2705 / NBRC 14298).
